acetyl-11-ketoboswellic acid
organism not stated, Comparative Toxicogenomics Database, MeSH C094432

Effects on cell and tissue processes:
- acetyl-11-ketoboswellic acid inhibits the reaction [TOP2A protein results in increased supercoiled DNA binding] (PMID 22733624)
